# Hydroxycarboxylic acid receptor 2

Organism: Homo sapiens
Source: CORUM
Cell line: HEK293 cells
Purification: bioluminescence resonance energy transfer
Reference: PMID 20380810

The deorphanized niacin receptor subtypes NIACR1 (GPR109A) and NIACR2 (GPR109B) play an essential role in the regulation of metabolic processes and immune reactions. Both receptors belong to the G-protein-coupled receptor (GPCR) family. The extent of homo- and hetero-dimerization of the niacin receptors did not vary after activation of the receptors with selective agonists, indicating that the dimerization state of NIACR1 and NIACR2 is not regulated by ligand binding. Detection of niacin receptor dimers in both plasma membrane- and endoplasmic reticulum-enriched fractions suggests that they are formed early in the biosynthetic pathway (PMID: 20380810).

Subunits (1):
- HCAR2 (hydroxycarboxylic acid receptor 2): Hydroxycarboxylic acid receptor 2; 2 copies

Synonyms: HCAR2 homodimer; Niacin receptor 1
Functions: G protein-coupled receptor signaling pathway; nicotinic acid receptor activity
Disease: Nicotinic acid, also known as niacin or vitamin B3, has long been used to treat dyslipidemia, and high blood cholesterol and triglyceride levels (PMID: 20380810).
Drugs: NIACR1 is a niacin-targeted high-affinity and NIACR2 a niacin-targeted low-affinity G-protein-coupled receptor (PMID: 20380810). The HCAR2 (GPR109A) agonist acipimox reduces cytokine and chemokine release (PMID: 22267479).
